Curated chemical-gene interactions, Comparative Toxicogenomics Database (part 23 of 50)
Organism: Mus musculus

- PRDM1 protein inhibits the reaction [the compound results in increased activity of MPO protein] (PMID 33109608)
- PRDX6 protein inhibits the reaction [the compound results in increased activity of MPO protein] (PMID 21200322)
- PRMT1 gene mutant form promotes the reaction [the compound results in increased expression of MPO] (PMID 21957146)
- RELA protein affects the reaction [the compound results in increased activity of MPO protein] (PMID 33109608)
- Rosiglitazone inhibits the reaction [the compound results in increased activity of MPO protein] (PMID 19778788)
- S-allylcysteine inhibits the reaction [[the compound co-treated with Galactosamine] results in increased activity of MPO protein] (PMID 32453893)
- Saponins inhibits the reaction [the compound results in increased activity of MPO protein] (PMID 26363199)
- Simvastatin inhibits the reaction [the compound results in increased activity of MPO protein] (PMID 15665042)
- [SR 48968 co-treated with SR 140333] inhibits the reaction [the compound results in increased activity of MPO protein] (PMID 17291600)
- TLR4 protein affects the reaction [the compound results in increased activity of MPO protein] (PMID 37177863)
- TLR4 protein affects the reaction [TNFRSF1A protein affects the reaction [the compound results in increased activity of MPO protein]] (PMID 37177863)
- TNFRSF1A protein affects the reaction [the compound results in increased activity of MPO protein] (PMID 37177863)
- TNFRSF1A protein affects the reaction [TLR4 protein affects the reaction [the compound results in increased activity of MPO protein]] (PMID 37177863)
- trans-sodium crocetinate inhibits the reaction [the compound results in increased activity of MPO protein] (PMID 21925167)
- [triptolide co-treated with the compound] results in increased expression of MPO protein (PMID 36328986)
- triptolide promotes the reaction [the compound results in increased expression of MPO mRNA] (PMID 30633930)
- [Urethane co-treated with Chloralose] inhibits the reaction [the compound results in increased activity of MPO protein] (PMID 16867022)
- baicalein inhibits the reaction [the compound results in decreased expression of MRC1 protein] (PMID 38664950)
- [Eicosapentaenoic Acid co-treated with procyanidin B3] promotes the reaction [the compound results in increased expression of MSR1 mRNA] (PMID 22169119)
- Eicosapentaenoic Acid promotes the reaction [the compound results in increased expression of MSR1 mRNA] (PMID 22169119)
- MST1R gene mutant form inhibits the reaction [the compound results in increased expression of PTGS2 mRNA] (PMID 20453108)
- MST1R gene mutant form inhibits the reaction [the compound results in increased expression of SOD1 mRNA] (PMID 20453108)
- MST1R gene mutant form inhibits the reaction [the compound results in increased expression of SOD2 mRNA] (PMID 20453108)
- MST1R gene mutant form promotes the reaction [the compound results in increased expression of PTGES mRNA] (PMID 20453108)
- TLR4 affects the reaction [the compound results in increased expression of MST1R mRNA] (PMID 20453108)
- MT1 protein affects the reaction [the compound affects the localization of and affects the activity of TNF protein] (PMID 11772408)
- MT1 protein affects the reaction [the compound results in increased expression of TNF mRNA] (PMID 11772408)
- MT1 protein affects the reaction [the compound results in increased secretion of TNF protein] (PMID 11772408)
- Indirubin E804 inhibits the reaction [the compound results in increased expression of MT2 mRNA] (PMID 23107598)
- MT2 protein affects the reaction [the compound affects the localization of and affects the activity of TNF protein] (PMID 11772408)
- MT2 protein affects the reaction [the compound results in increased expression of TNF mRNA] (PMID 11772408)
- MT2 protein affects the reaction [the compound results in increased secretion of TNF protein] (PMID 11772408)
- methyldithiocarbamate inhibits the reaction [the compound results in increased expression of MTF1 mRNA] (PMID 19339665)
- 2-(4-morpholinyl)-8-phenyl-4H-1-benzopyran-4-one affects the reaction [the compound results in increased expression of MTOR mRNA] (PMID 34978009)
- 2-(4-morpholinyl)-8-phenyl-4H-1-benzopyran-4-one inhibits the reaction [the compound results in increased phosphorylation of MTOR protein] (PMID 34978009)
- [Ethylene Chlorohydrin co-treated with the compound] results in increased phosphorylation of MTOR protein (PMID 31499194)
- idelalisib inhibits the reaction [the compound results in increased phosphorylation of MTOR protein] (PMID 34978009)
- idelalisib promotes the reaction [the compound results in increased expression of MTOR mRNA] (PMID 34978009)
- Sirolimus inhibits the reaction [[Ethylene Chlorohydrin co-treated with the compound] results in increased phosphorylation of MTOR protein] (PMID 31499194)
- [Sirolimus results in decreased activity of MTOR protein] inhibits the reaction [Resveratrol affects the susceptibility to the compound] (PMID 22363816)
- [Sirolimus results in decreased activity of MTOR protein] inhibits the reaction [Resveratrol inhibits the reaction [the compound results in increased abundance of Dinoprostone]] (PMID 22363816)
- [Sirolimus results in decreased activity of MTOR protein] inhibits the reaction [Resveratrol inhibits the reaction [the compound results in increased abundance of Nitric Oxide]] (PMID 22363816)
- [Sirolimus results in decreased activity of MTOR protein] inhibits the reaction [Resveratrol inhibits the reaction [the compound results in increased expression of NOS2 mRNA]] (PMID 22363816)
- [Sirolimus results in decreased activity of MTOR protein] inhibits the reaction [Resveratrol inhibits the reaction [the compound results in increased expression of NOS2 protein]] (PMID 22363816)
- [Sirolimus results in decreased activity of MTOR protein] inhibits the reaction [Resveratrol inhibits the reaction [the compound results in increased expression of PTGS2 mRNA]] (PMID 22363816)
- [Sirolimus results in decreased activity of MTOR protein] inhibits the reaction [Resveratrol inhibits the reaction [the compound results in increased expression of PTGS2 protein]] (PMID 22363816)
- [Sirolimus results in decreased activity of MTOR protein] inhibits the reaction [Resveratrol inhibits the reaction [the compound results in increased expression of RELA mRNA]] (PMID 22363816)
- [Sirolimus results in decreased activity of MTOR protein] inhibits the reaction [Resveratrol inhibits the reaction [the compound results in increased expression of RELA protein]] (PMID 22363816)
- [Sirolimus results in decreased activity of MTOR protein] inhibits the reaction [Resveratrol inhibits the reaction [the compound results in increased expression of TNF mRNA]] (PMID 22363816)
- [Sirolimus results in decreased activity of MTOR protein] inhibits the reaction [Resveratrol inhibits the reaction [the compound results in increased expression of TNF protein]] (PMID 22363816)
- [Sirolimus results in decreased activity of MTOR protein] inhibits the reaction [Resveratrol inhibits the reaction [the compound results in increased phosphorylation of NFKBIA protein]] (PMID 22363816)
- genipin inhibits the reaction [the compound results in increased expression of MX1 mRNA] (PMID 22687549)
- methyldithiocarbamate inhibits the reaction [the compound results in increased expression of MX1 mRNA] (PMID 24056979)
- methyldithiocarbamate inhibits the reaction [the compound results in increased expression of MX2 mRNA] (PMID 24056979)
- [4-hydroxy-3-(4-(2-hydroxyphenyl)phenyl)-6-oxo-7H-thieno(2,3-b)pyridine-5-carbonitrile co-treated with the compound] results in increased expression of MYD88 protein (PMID 28096963)
- alternaramide inhibits the reaction [the compound results in increased expression of MYD88 mRNA] (PMID 26620692)
- alternaramide inhibits the reaction [the compound results in increased expression of MYD88 protein] (PMID 26620692)
- apigenin-6,8-di-C-glycopyranoside inhibits the reaction [the compound results in increased expression of MYD88 protein] (PMID 31350693)
- Carticaine inhibits the reaction [the compound results in increased expression of MYD88 protein] (PMID 32687258)
- chaetoglobosins inhibits the reaction [the compound results in increased expression of MYD88 mRNA] (PMID 33285210)
- cinnamaldehyde inhibits the reaction [the compound results in increased expression of MYD88 mRNA] (PMID 18306459)
- cordycepin inhibits the reaction [the compound results in increased expression of MYD88 protein] (PMID 25342887)
- [CRT 0066101 co-treated with the compound] results in decreased expression of MYD88 protein (PMID 37182445)
- cudratricusxanthone A inhibits the reaction [the compound results in increased expression of MYD88 protein] (PMID 31350693)
- Dexamethasone inhibits the reaction [the compound results in increased expression of MYD88 protein] (PMID 32687258)
- diallyl trisulfide inhibits the reaction [the compound results in increased expression of MYD88 protein] (PMID 25500681)
- dorsomorphin inhibits the reaction [[4-hydroxy-3-(4-(2-hydroxyphenyl)phenyl)-6-oxo-7H-thieno(2,3-b)pyridine-5-carbonitrile co-treated with the compound] results in increased expression of MYD88 protein] (PMID 28096963)
- ethyl N-allyl-N-(2-methyl-3-(4-(4-amidinophenoxycarbonyl)phenyl)propenoyl)aminoacetate methanesulfonate inhibits the reaction [the compound results in increased expression of MYD88 protein] (PMID 20023007)
- Fast Green FCF inhibits the reaction [the compound results in increased expression of MYD88 mRNA] (PMID 31139084)
- Fast Green FCF inhibits the reaction [the compound results in increased expression of MYD88 protein] (PMID 31139084)
- Folic Acid inhibits the reaction [the compound results in increased expression of MYD88] (PMID 24177262)
- genipin inhibits the reaction [the compound results in increased expression of MYD88 mRNA] (PMID 22687549)
- kukoamine B inhibits the reaction [the compound results in increased expression of MYD88 mRNA] (PMID 21108626)
- the compound results in decreased expression of and results in increased phosphorylation of MYD88 protein (PMID 23735482)
- methyldithiocarbamate inhibits the reaction [the compound results in increased expression of MYD88 mRNA] (PMID 24056979)
- morroniside inhibits the reaction [the compound results in increased expression of MYD88 protein] (PMID 34029560)
- MYD88 protein affects the reaction [the compound results in increased expression of SLC30A4 protein] (PMID 16892068)
- MYD88 protein affects the reaction [the compound results in increased expression of SLC30A6 protein] (PMID 16892068)
- MYD88 protein affects the reaction [[TNFAIP3 gene mutant form results in increased susceptibility to the compound] which results in increased secretion of TNF protein] (PMID 24453940)
- Quercetin inhibits the reaction [the compound results in decreased expression of and results in increased phosphorylation of MYD88 protein] (PMID 23735482)
- salvianolic acid A inhibits the reaction [the compound results in increased expression of MYD88 protein] (PMID 31654708)
- scolymoside inhibits the reaction [the compound results in increased expression of MYD88 protein] (PMID 31350693)
- timosaponin B-II inhibits the reaction [the compound results in increased expression of MYD88 protein] (PMID 26540118)
- torularhodin inhibits the reaction [the compound results in increased expression of MYD88 mRNA] (PMID 36771110)
- pyrazolanthrone inhibits the reaction [the compound results in decreased expression of MYH6 mRNA] (PMID 21873422)
- pyrazolanthrone inhibits the reaction [the compound results in decreased expression of MYH7 mRNA] (PMID 21873422)
- Estradiol inhibits the reaction [the compound results in increased expression of MYLK mRNA] (PMID 16977382)
- ML 7 inhibits the reaction [the compound results in increased expression of MYLK mRNA] (PMID 19374788)
- ML 7 inhibits the reaction [the compound results in increased expression of MYLK protein] (PMID 19374788)
- methyldithiocarbamate inhibits the reaction [the compound results in decreased expression of MYO1F mRNA] (PMID 24056979)
- Acetylcysteine inhibits the reaction [[Ethanol co-treated with the compound] results in increased activity of NAGLU protein] (PMID 37860953)
- [Ethanol co-treated with the compound co-treated with Silymarin] results in increased activity of NAGLU protein (PMID 37860953)
- [Ethanol co-treated with the compound] results in increased activity of NAGLU protein (PMID 37860953)
- Dexamethasone inhibits the reaction [the compound results in decreased expression of NCAPG mRNA] (PMID 22185406)
- Quercetin affects the reaction [the compound results in decreased expression of NCAPG mRNA] (PMID 22185406)
- NCL protein inhibits the reaction [the compound results in increased activity of STAT1 protein] (PMID 21309717)
- NCL protein inhibits the reaction [the compound results in increased expression of NOS2 mRNA] (PMID 21309717)
- NCL protein inhibits the reaction [the compound results in increased expression of NOS2 protein] (PMID 21309717)
- NCL protein inhibits the reaction [the compound results in increased localization of and results in increased activity of NFKB1 protein] (PMID 21309717)
- NEAT1 affects the reaction [the compound results in increased expression of TNF protein] (PMID 34687491)
- [the compound co-treated with bavachinin] results in increased expression of NEK7 mRNA (PMID 38969277)
- Allopurinol inhibits the reaction [the compound results in increased expression of NFAT5 mRNA] (PMID 23867654)
- the compound promotes the reaction [Sodium Chloride affects the localization of NFAT5 protein] (PMID 23867654)
- the compound promotes the reaction [Sodium Chloride results in increased expression of NFAT5 mRNA] (PMID 23867654)
- Sodium Chloride promotes the reaction [the compound affects the localization of NFAT5 protein] (PMID 23867654)
- Sodium Chloride promotes the reaction [the compound results in increased expression of NFAT5 mRNA] (PMID 23867654)
- 1-(2-(3-(4-methoxyphenyl)propoxy)-4-methoxyphenylethyl)-1H-imidazole inhibits the reaction [the compound affects the localization of NFATC1 protein] (PMID 27246103)
- 9-phenanthrol inhibits the reaction [the compound affects the localization of NFATC1 protein] (PMID 27246103)
- Glyburide inhibits the reaction [the compound affects the localization of NFATC1 protein] (PMID 27246103)
- Glyburide inhibits the reaction [the compound promotes the reaction [NFATC1 protein binds to NOS2 promoter]] (PMID 27246103)
- the compound promotes the reaction [NFATC1 protein binds to NOS2 promoter] (PMID 27246103)
- Thymol inhibits the reaction [the compound results in increased expression of NFATC1 mRNA] (PMID 30048646)
- Thymol inhibits the reaction [the compound results in increased expression of NFATC1 protein] (PMID 30048646)
- TRPM4 protein affects the reaction [the compound results in increased expression of NFATC1 protein] (PMID 27246103)
- 6-chloro-2,3,4,9-tetrahydro-1H-carbazole-1-carboxamide inhibits the reaction [catalpol inhibits the reaction [the compound results in decreased expression of NFE2L2 protein]] (PMID 37436358)
- catalpol inhibits the reaction [the compound results in decreased expression of NFE2L2 protein] (PMID 37436358)
- Curcumin promotes the reaction [the compound results in increased expression of NFE2L2 protein] (PMID 37741124)
- [Dexamethasone co-treated with the compound] results in increased phosphorylation of NFE2L2 protein (PMID 38511873)
- Dexamethasone inhibits the reaction [the compound results in decreased expression of NFE2L2 protein] (PMID 26363199)
- Fluoxetine inhibits the reaction [the compound results in decreased expression of NFE2L2 protein] (PMID 36169195)
- formononetin inhibits the reaction [the compound results in decreased expression of NFE2L2 mRNA] (PMID 37269934)
- formononetin inhibits the reaction [the compound results in decreased expression of NFE2L2 protein] (PMID 37269934)
- [hibifolin co-treated with the compound] results in increased phosphorylation of NFE2L2 protein (PMID 38511873)
- liensinine inhibits the reaction [the compound affects the localization of NFE2L2 protein] (PMID 38692452)
- linderalactone promotes the reaction [the compound results in increased expression of NFE2L2 protein] (PMID 37741124)
- [the compound co-treated with cobaltiprotoporphyrin] results in increased expression of NFE2L2 protein (PMID 25171655)
- [the compound co-treated with Galactosamine] results in increased expression of NFE2L2 mRNA (PMID 30236599)
- [the compound co-treated with Galactosamine] results in increased expression of NFE2L2 protein (PMID 30236599)
- [the compound co-treated with genipin] results in increased activity of NFE2L2 protein (PMID 30114225, 30203046)
- the compound results in increased expression of and results in increased phosphorylation of and affects the localization of NFE2L2 protein (PMID 34029560)
- luteolin-7-O-glucuronide promotes the reaction [the compound results in increased expression of NFE2L2 protein] (PMID 32187984)
- morroniside promotes the reaction [the compound results in increased expression of and results in increased phosphorylation of and affects the localization of NFE2L2 protein] (PMID 34029560)
- NFE2L2 protein affects the reaction [cobaltiprotoporphyrin inhibits the reaction [the compound results in increased expression of TLR4 protein]] (PMID 25171655)
- NFE2L2 protein affects the reaction [cobaltiprotoporphyrin inhibits the reaction [the compound results in increased expression of TNF mRNA]] (PMID 25171655)
- NFE2L2 protein affects the reaction [salvianolic acid B inhibits the reaction [the compound results in increased secretion of TNF protein]] (PMID 24991814)
- NFE2L2 protein inhibits the reaction [Dimethyl Fumarate inhibits the reaction [the compound results in increased abundance of Dinoprostone]] (PMID 23942037)
- NFE2L2 protein inhibits the reaction [the compound results in increased abundance of Nitrites] (PMID 23942037)
- NFE2L2 protein inhibits the reaction [the compound results in increased expression of TNF protein] (PMID 23942037)
- NFE2L2 protein inhibits the reaction [Probucol inhibits the reaction [the compound results in increased abundance of Dinoprostone]] (PMID 23942037)
- NFE2L2 protein promotes the reaction [2-tert-butylhydroquinone inhibits the reaction [the compound results in increased abundance of Nitrites]] (PMID 23942037)
- NFE2L2 protein promotes the reaction [carnosol inhibits the reaction [the compound results in increased abundance of Nitrites]] (PMID 23942037)
- NFE2L2 protein promotes the reaction [Dimethyl Fumarate inhibits the reaction [the compound results in increased abundance of Nitrites]] (PMID 23942037)
- NFE2L2 protein promotes the reaction [the compound results in increased abundance of Dinoprostone] (PMID 23942037)
- palmatine inhibits the reaction [the compound results in decreased expression of NFE2L2 protein] (PMID 36169195)
- Plant Extracts promotes the reaction [[the compound co-treated with Galactosamine] results in increased expression of NFE2L2 mRNA] (PMID 30236599)
- Plant Extracts promotes the reaction [[the compound co-treated with Galactosamine] results in increased expression of NFE2L2 protein] (PMID 30236599)
- protocatechuic acid inhibits the reaction [the compound results in decreased expression of NFE2L2 mRNA] (PMID 36807594)
- Quercetin promotes the reaction [the compound results in increased expression of NFE2L2 protein] (PMID 26505893)
- Saponins inhibits the reaction [the compound results in decreased expression of NFE2L2 protein] (PMID 26363199)
- Silymarin promotes the reaction [[the compound co-treated with Galactosamine] results in increased expression of NFE2L2 mRNA] (PMID 30236599)
- Silymarin promotes the reaction [[the compound co-treated with Galactosamine] results in increased expression of NFE2L2 protein] (PMID 30236599)
- jujuboside A affects the reaction [[Midazolam co-treated with the compound] affects the expression of NFIL3 mRNA] (PMID 37330271)
- jujuboside A affects the reaction [[Midazolam co-treated with the compound] affects the expression of NFIL3 protein] (PMID 37330271)
- jujuboside A inhibits the reaction [the compound results in decreased expression of NFIL3 mRNA] (PMID 37330271)
- [Midazolam co-treated with the compound] affects the expression of NFIL3 mRNA (PMID 37330271)
- [Midazolam co-treated with the compound] affects the expression of NFIL3 protein (PMID 37330271)
- NFIL3 protein affects the reaction [jujuboside A affects the reaction [[Midazolam co-treated with the compound] affects the expression of TNF protein]] (PMID 37330271)
- NFIL3 protein affects the reaction [jujuboside A affects the reaction [[Midazolam co-treated with the compound] affects the expression of TREM2 mRNA]] (PMID 37330271)
- NFIL3 protein affects the reaction [jujuboside A affects the reaction [[Midazolam co-treated with the compound] affects the expression of TYROBP mRNA]] (PMID 37330271)
- NFIL3 protein affects the reaction [jujuboside A affects the reaction [[Midazolam co-treated with the compound] affects the phosphorylation of RELA protein]] (PMID 37330271)
- Estradiol inhibits the reaction [the compound results in increased expression of NFIX mRNA] (PMID 16977382)
- 1-bromopropane inhibits the reaction [the compound results in increased activity of [NFKB1 protein binds to RELA protein]] (PMID 16815550)
- 2-(4-morpholinyl)-8-phenyl-4H-1-benzopyran-4-one inhibits the reaction [the compound affects the localization of NFKB1 protein] (PMID 22974838, 23268108)
- 4-methylbenzaldehyde analog inhibits the reaction [the compound affects the localization of NFKB1 protein] (PMID 27569861)
- 4-nitrotoluene promotes the reaction [the compound results in increased activity of NFKB1 protein] (PMID 17015962)
- 4-octylphenol inhibits the reaction [the compound results in increased activity of NFKB1 protein] (PMID 17015962)
- 5-hydroxy-3,6,7,8,3',4'-hexamethoxyflavone inhibits the reaction [the compound affects the localization of NFKB1 protein] (PMID 23542513)
- Acetaminophen affects the reaction [the compound promotes the reaction [[RELA protein co-treated with NFKB1 protein] binds to TNF promoter]] (PMID 9281604)
- AICA ribonucleotide inhibits the reaction [the compound results in increased localization of NFKB1 protein] (PMID 22025971)
- alachlor inhibits the reaction [the compound affects the localization of NFKB1 protein] (PMID 15907790)
- alachlor inhibits the reaction [the compound results in increased activity of NFKB1 protein] (PMID 17015962)
- Aspirin inhibits the reaction [the compound promotes the reaction [[RELA protein co-treated with NFKB1 protein] binds to TNF promoter]] (PMID 9281604)
- Bee Venoms inhibits the reaction [the compound results in increased localization of and results in increased activity of NFKB1 protein] (PMID 15529353)
- Bee Venoms inhibits the reaction [the compound results in increased localization of NFKB1 protein] (PMID 18507870)
- Benomyl inhibits the reaction [the compound results in increased activity of NFKB1 protein] (PMID 17015962)
- benzyloxycarbonylleucyl-leucyl-leucine aldehyde inhibits the reaction [the compound results in increased localization of NFKB1 protein] (PMID 11543732)
- beta-hydroxyisovalerylshikonin inhibits the reaction [the compound affects the localization of NFKB1 protein] (PMID 24365262)
- beta-ionone inhibits the reaction [the compound affects the localization of NFKB1 protein] (PMID 23268108)
- bisdemethoxycurcumin inhibits the reaction [the compound results in increased phosphorylation of NFKB1 protein] (PMID 38056805)
- bisphenol A inhibits the reaction [the compound results in increased activity of NFKB1 protein] (PMID 17015962)
- Caffeine inhibits the reaction [the compound affects the localization of NFKB1 protein] (PMID 22974838)
- Carbaryl inhibits the reaction [the compound affects the localization of NFKB1 protein] (PMID 15907790)
- Carbaryl inhibits the reaction [the compound results in increased activity of NFKB1 protein] (PMID 17015962)
- Chlordecone inhibits the reaction [the compound results in increased activity of NFKB1 protein] (PMID 17015962)
- Curcumin inhibits the reaction [the compound affects the localization of NFKB1 protein] (PMID 21811692)
- Curcumin inhibits the reaction [the compound results in increased phosphorylation of NFKB1 protein] (PMID 38056805)
- daidzein inhibits the reaction [the compound results in increased localization of NFKB1 protein] (PMID 21972936)
- Dicofol inhibits the reaction [the compound results in increased activity of NFKB1 protein] (PMID 17015962)
- Docosahexaenoic Acids inhibits the reaction [[the compound co-treated with Benzo(a)pyrene] results in increased activity of NFKB1 protein] (PMID 27329536)
- Docosahexaenoic Acids inhibits the reaction [the compound results in increased activity of NFKB1 protein] (PMID 27329536)
- dorsomorphin inhibits the reaction [the compound results in increased localization of NFKB1 protein] (PMID 22025971)
- Flurbiprofen inhibits the reaction [the compound results in increased activity of [NFKB1 protein binds to RELA protein]] (PMID 11099482)
- gingerol inhibits the reaction [the compound results in increased activity of [NFKB1 protein binds to RELA protein]] (PMID 18683823)
- Ginkgo biloba extract inhibits the reaction [the compound results in increased activity of [NFKB1 protein binds to NFKB1 protein]] (PMID 11543732)
- Ginkgo biloba extract inhibits the reaction [the compound results in increased activity of [NFKB1 protein binds to RELA protein]] (PMID 11543732)
- Ginkgo biloba extract inhibits the reaction [the compound results in increased localization of NFKB1 protein] (PMID 11543732)
- Glucosamine analog inhibits the reaction [the compound results in increased expression of NFKB1 protein] (PMID 18205790)
- glutamyl-(2-(((3,4-dihydro-2,5,7,8-tetramethyl-2-(4,8,12-trimethyltridecyl)-2H-1-benzopyran-6-yl)oxy)carbonyl)-3-((2-(1H-indol-3-yl)ethyl)amino)-3-oxopropyl)-cysteinyl-glycine sodium salt inhibits the reaction [the compound results in increased localization of and results in increased activity of NFKB1 protein] (PMID 21276822)
- [Glycyrrhizic Acid co-treated with the compound] results in increased activity of [NFKB1 protein binds to RELA protein] (PMID 11412311)
- GW 506033X inhibits the reaction [the compound affects the localization of NFKB1 protein] (PMID 27718290)
- honokiol analog inhibits the reaction [the compound results in increased localization of and results in increased activity of NFKB1 protein] (PMID 19539808)
- Ibuprofen inhibits the reaction [the compound promotes the reaction [[RELA protein co-treated with NFKB1 protein] binds to TNF promoter]] (PMID 9281604)
- Indirubin E804 inhibits the reaction [the compound results in increased expression of NFKB1 mRNA] (PMID 23107598)
- the compound affects the localization of and results in increased activity of NFKB1 protein (PMID 23000519)
- the compound affects the localization of and results in increased activity of [NFKB1 protein binds to RELA protein] (PMID 11123339)
- the compound affects the localization of and results in increased activity of [RELA protein binds to NFKB1 protein] (PMID 17855110)
- the compound affects the localization of and results in increased expression of NFKB1 protein (PMID 10755711)
- the compound affects the localization of [RELA protein binds to NFKB1 protein] (PMID 21925249)
- [the compound binds to and results in increased activity of TLR4 protein] which results in increased activity of NFKB1 protein (PMID 21097750)
- [the compound co-treated with 2,4-Dichlorophenoxyacetic Acid] results in increased expression of NFKB1 mRNA (PMID 33865415)
- [the compound co-treated with 2,4-Dichlorophenoxyacetic Acid] results in increased expression of NFKB1 protein (PMID 33865415)
- [the compound co-treated with Benzo(a)pyrene] results in increased activity of NFKB1 protein (PMID 27329536)
- the compound inhibits the reaction [Indirubin E804 results in increased expression of NFKB1 mRNA] (PMID 23107598)
- the compound promotes the reaction [NFKB1 protein binds to RELA protein] (PMID 16890772)
- the compound promotes the reaction [[RELA protein co-treated with NFKB1 protein] binds to TNF promoter] (PMID 9281604)
- the compound results in increased activity of and results in increased localization of NFKB1 protein (PMID 10188978, 10814840, 19159680)
- the compound results in increased activity of [NFKB1 protein binds to NFKB1 protein] (PMID 11543732, 15896337)
- the compound results in increased activity of [NFKB1 protein binds to RELA protein] (PMID 11006016, 11543732, 15896337)
- the compound results in increased activity of [NFKB1 protein co-treated with NFKB1 protein] (PMID 10086329)
- the compound results in increased activity of [NFKB1 protein co-treated with RELA protein] (PMID 10086329)
- the compound results in increased activity of [RELA protein binds to NFKB1 protein] (PMID 15733543)
- the compound results in increased localization of and results in increased activity of NFKB1 protein (PMID 15529353, 19539808, 21158907)
- the compound results in increased localization of [RELA protein co-treated with NFKB1 protein] (PMID 11094054)
- Lithium inhibits the reaction [the compound results in increased activity of and results in increased localization of NFKB1 protein] (PMID 19159680)
- luteolin 3'-glucuronide inhibits the reaction [the compound results in increased expression of NFKB1 mRNA] (PMID 27170112)

Compound: Lipopolysaccharides (MeSH D008070)
